TCF7 (transcription factor 7)
Homo sapiens, TRRUST v2

Content: regulatory links found by sentence-based text mining and checked by hand

Targets, direction not stated (1):
- SNAI2 (snail family transcriptional repressor 2): PMID 20128911
